folylpolyglutamate synthetase (DHFS/FPGS4, UniProt Q8W035)

Organism: Arabidopsis thaliana
EC: 6.3.2.17

Function
In Arabidopsis thaliana, folylpolyglutamate synthetase is encoded by 3 differentially expressed genes: DHFS/FPGS4 expressed in the cytosol, DHFS/FPGS2 expressed in the chloroplast inter membrane space, and DHFS/FPGS3 expressed in the mitochondria. This enzyme catalyzes the addition of a glutamate residue to tetrahydrofolate (or tetrahydrofolate derviative) in folate polyglutamylation. This includes tetrahydropteroyl-[gamma-Glu](n) becoming tetrahydropteroyl-[gamma-Glu](n+1), methylene-tetrahydropteroyl-[gamma-Glu](n) becoming methylene-tetrahydropteroyl-[gamma-Glu](n+1), and 10-formyl-tetrahydropteroyl-[gamma-Glu](n) becoming 10-formyl-tetrahydropteroyl-[gamma-Glu](n+1).

Reactions catalysed
a tetrahydrofolate + L-Glutamic acid + Adenosine triphosphate => a tetrahydrofolate + Adenosine diphosphate + Hydrogen Ion
an N10-formyl-tetrahydrofolate + L-Glutamic acid + Adenosine triphosphate => an N10-formyl-tetrahydrofolate + Adenosine diphosphate + Hydrogen Ion
5,10-methylene-tetrahydrofolate + L-Glutamic acid + Adenosine triphosphate => 5,10-methylene-tetrahydrofolate + Hydrogen Ion + Adenosine diphosphate